Network: SARS-CoV-2 nsp3 to MDA5-IRF7/3 signaling pathway
KEGG network element N01309, Homo sapiens
Type: Pathogen

## Definition
nsp3 -| ISG15 == MDA5

## Steps
1) nsp3 inhibits ISG15.
2) ISG15 forms a complex with MDA5 (IFIH1).

## Perturbants
* K25013 (nsp3)  nsp3; SARS coronavirus non-structural protein 3

## Genes
* ISG15; ISG15 ubiquitin like modifier (GeneID 9636)
* IFIH1; interferon induced with helicase C domain 1 (GeneID 64135)

## Network maps
* RLR signaling (nt06519)
* SARS coronavirus 2 (SARS-CoV-2) (nt06171)

## Pathways
* Coronavirus disease - COVID-19 (hsa05171)

## Diseases
* COVID-19 (H02398)

## References
* Liu G et al. ISG15-dependent Activation of the RNA Sensor MDA5 and its Antagonism by the SARS-CoV-2 papain-like protease. bioRxiv 2020.10.26.356048 (2020) doi:10.1101/2020.10.26.356048
* Klemm T et al. Mechanism and inhibition of the papain-like protease, PLpro, of SARS-CoV-2. EMBO J e106275 (2020) doi:10.15252/embj.2020106275
